Glycolysis in Coxiella burnetii (strain RSA 331 / Henzerling II)

Class: Carbohydrate degradation

Sub-pathway: D-glyceraldehyde 3-phosphate and glycerone phosphate from D-glucose
Step 2 of 4: Glucose-6-phosphate isomerase, gene pgi (COXBURSA331_A1102), UniProt A9ND66, EC 5.3.1.9
  alpha-D-glucose 6-phosphate = beta-D-fructose 6-phosphate [RHEA:11816]
  Location: Cytoplasm
  Evidence for the pathway: by sequence model

Sub-pathway: D-glyceraldehyde 3-phosphate from glycerone phosphate
Step 1 of 1: Triosephosphate isomerase, gene tpiA (COXBURSA331_A1621), UniProt A9N8X5, EC 5.3.1.1
  D-glyceraldehyde 3-phosphate = dihydroxyacetone phosphate [RHEA:18585]
  Location: Cytoplasm
  Function: Involved in the gluconeogenesis. Catalyzes stereospecifically the conversion of dihydroxyacetone phosphate (DHAP) to D-glyceraldehyde-3-phosphate (G3P).
  Evidence for the pathway: by sequence model

Sub-pathway: pyruvate from D-glyceraldehyde 3-phosphate
Step 3 of 5: 2,3-bisphosphoglycerate-independent phosphoglycerate mutase, gene gpmI (COXBURSA331_A1720), UniProt A9N970, EC 5.4.2.12
  (2R)-2-phosphoglycerate = (2R)-3-phosphoglycerate [RHEA:15901]
  Cofactors: Mn(2+)
  Function: Catalyzes the interconversion of 2-phosphoglycerate and 3-phosphoglycerate.
  Evidence for the pathway: by sequence model
Step 4 of 5: Enolase, gene eno (COXBURSA331_A1865), UniProt A9N9U9, EC 4.2.1.11
  (2R)-2-phosphoglycerate = phosphoenolpyruvate + H2O [RHEA:10164]
  Cofactors: Mg(2+)
  Location: Cytoplasm. Secreted. Cell surface
  Function: Catalyzes the reversible conversion of 2-phosphoglycerate (2-PG) into phosphoenolpyruvate (PEP). It is essential for the degradation of carbohydrates via glycolysis.
  Evidence for the pathway: by sequence model
